4-deoxy-L-threo-hex-4-enopyranosiduronate-alpha-L-rhamnopyranose 3-sulfate (cpd34898) in ModelSEED biochemistry

formula C12H16O13S, charge -2, mass 400.311; SMILES C[C@@H]1OC(O)[C@H](O)[C@H](OS(=O)(=O)[O-])[C@H]1O[C@@H]1OC(C(=O)[O-])=C[C@H](O)[C@H]1O; InChIKey YOCWOYORQFBFGS-OUQSQDBLSA-L

MetaCyc CPD-17751

Formed in:
- Ulvan <=> 4-deoxy-L-threo-hex-4-enopyranosiduronate-alpha-L-rhamnopyranose 3-sulfate (rxn42478, EC 4.2.2.-)
Consumed in:
- H2O + 4-deoxy-L-threo-hex-4-enopyranosiduronate-alpha-L-rhamnopyranose 3-sulfate <=> 5-Dehydro-4-deoxy-D-glucuronate + Rha3S (rxn48317)